MNXR101151: Lysophosphatidylethanolamine hydrolase (16:0)

Reaction: hexadecanoate (MNXM108) + glycerophosphatidylethanolamine (MNXM1364224) + H(+) (MNXM1) = 1-hexadecanoyl-sn-glycero-3-phosphoethanolamine (MNXM32511) + H2O (WATER)
Mass and charge balanced.
Compounds:
- hexadecanoate (MNXM108; chebi:7896), C16H31O2, charge -1, SMILES CCCCCCCCCCCCCCCC(=O)[O-]
- glycerophosphatidylethanolamine (MNXM1364224; chebi:52330), C5H14NO6P, charge 0, SMILES NCCOP(=O)(O)OCC(O)CO
- H(+) (MNXM1; mnx:PROTON), H, charge 1, SMILES [H+]
- 1-hexadecanoyl-sn-glycero-3-phosphoethanolamine (MNXM32511; chebi:73004), C21H44NO7P, charge 0, SMILES CCCCCCCCCCCCCCCC(=O)OC[C@@H](O)COP(=O)([O-])OCC[NH3+]
- H2O (WATER; mnx:WATER), H2O, charge 0, SMILES [H]O[H]

The same reaction in each source database:
- BiGG LPEH160_sn1_c (Lysophosphatidylethanolamine hydrolase (16:0)): Sn-Glycero-3-phosphoethanolamine + H+ + Hexadecanoate (n-C16:0) = H2O H2O + 1-Acyl-sn-glycero-3-phosphoethanolamine (n-C16:0)
- BiGG LPLIPAL1E160pp (Lysophospholipase L1 (2-acylglycerophosphoethanolamine, n-C16:0) (periplasm)): Sn-Glycero-3-phosphoethanolamine + H+ + Hexadecanoate (n-C16:0) = 1-Acyl-sn-glycero-3-phosphoethanolamine (n-C16:0) + H2O H2O
- VMH LPLIPAL1E160: Water + 1-Acyl-sn-glycero-3-phosphoethanolamine (n-C16:0) => h + Hexadecanoate (n-C16:0) + sn-Glycero-3-phosphoethanolamine
